# ferredoxin:protochlorophyllide reductase (ATP-dependent)
EC 1.3.7.7
Class: Oxidoreductases > Acting on the CH-CH group of donors > With an iron-sulfur protein as acceptor
Systematic name: ATP-dependent ferredoxin:protochlorophyllide-a 7,8-oxidoreductase
Also called: light-independent protochlorophyllide reductase

Reaction
- chlorophyllide a + oxidized ferredoxin + 2 ADP + 2 phosphate = protochlorophyllide a + reduced ferredoxin + 2 ATP + 2 H2O

Reactions in KEGG
- Chlorophyllide + Oxidized ferredoxin + 2 ADP + 2 Orthophosphate <=> Protochlorophyllide + Reduced ferredoxin + 2 ATP + 2 H2O (R06282)

Substrates
- chlorophyllide a; oxidized ferredoxin; ADP; phosphate

Products
- protochlorophyllide a; reduced ferredoxin; ATP; H2O

Pathways
- Porphyrin metabolism (map00860)
- Metabolic pathways (map01100)
- Biosynthesis of secondary metabolites (map01110)

Comment
- Occurs in photosynthetic bacteria, cyanobacteria, green algae and gymnosperms. The enzyme catalyses trans-reduction of the D-ring of protochlorophyllide; the product has the (7S,8S)-configuration. Unlike EC 1.3.1.33 (protochlorophyllide reductase), light is not required. The enzyme contains a [4Fe-4S] cluster, and structurally resembles the Fe protein/MoFe protein complex of nitrogenase (EC 1.18.6.1), which catalyses an ATP-driven reduction.

Orthologs
- light-independent protochlorophyllide reductase subunit B (chlB, K04039)
- light-independent protochlorophyllide reductase subunit N (chlN, K04038)
- light-independent protochlorophyllide reductase subunit L (chlL, K04037)

History
- EC 1.3.7.7 created 2011, modified 2013

References
- Fujita Y et al. Identification of a nifDK-like gene (ORF467) involved in the biosynthesis of chlorophyll in the cyanobacterium Plectonema boryanum. Plant Cell Physiol 34:305-14 (1993) PMID:8199775
- Nomata J et al. NB-protein (BchN-BchB) of dark-operative protochlorophyllide reductase is the catalytic component containing oxygen-tolerant Fe-S clusters. FEBS Lett 582:1346-50 (2008) PMID:18358835
- Muraki N et al. X-ray crystal structure of the light-independent protochlorophyllide reductase. Nature 465:110-4 (2010) PMID:20400946
